basement membrane
Organism: Homo sapiens
Source: Ramilowski_location, functional category of intercellular communication
Parent category: ecm

Members (30):
ANG, ANXA2, COL17A1, COL4A1, COL4A2, COL4A3, COL4A5, COL4A6, COL7A1, COL8A1, COL8A2, HSPG2, LAMA1, LAMA2, LAMA3, LAMA4, LAMA5, LAMB1, LAMB2, LAMB3, LAMB4, LAMC1, LAMC2, LAMC3, NID1, NID2, NTN4, SMOC1, SPARC, TINAG